6-formylindolo(3,2-b)carbazole (part 2 of 2)
Homo sapiens, Comparative Toxicogenomics Database, MeSH C111855

- [[MAOB protein results in decreased amination of tryptamine] which results in increased chemical synthesis of indole-3-acetaldehyde] which results in increased chemical synthesis of 6-formylindolo(3,2-b)carbazole (PMID 26686552)
- MAOB protein results in increased chemical synthesis of 6-formylindolo(3,2-b)carbazole (PMID 26686552)
- Phenelzine inhibits the reaction [MAOB protein results in increased chemical synthesis of 6-formylindolo(3,2-b)carbazole] (PMID 26686552)
- 6-formylindolo(3,2-b)carbazole promotes the reaction [TNF protein results in increased expression of and results in increased lipidation of MAP1LC3B protein] (PMID 31676321)
- [6-formylindolo(3,2-b)carbazole co-treated with 2-methyl-2H-pyrazole-3-carboxylic acid (2-methyl-4-o-tolylazophenyl)amide] affects the expression of MIR206 mRNA (PMID 30779469)
- [6-formylindolo(3,2-b)carbazole co-treated with 2-methyl-2H-pyrazole-3-carboxylic acid (2-methyl-4-o-tolylazophenyl)amide] affects the expression of MIR27B mRNA (PMID 30779469)
- 6-formylindolo(3,2-b)carbazole inhibits the reaction [TNF protein results in increased phosphorylation of RPS6 protein] (PMID 31676321)
- 6-formylindolo(3,2-b)carbazole inhibits the reaction [TNF protein results in increased phosphorylation of RPS6KB1 protein] (PMID 31676321)
- [6-formylindolo(3,2-b)carbazole co-treated with TNF protein] results in decreased expression of SQSTM1 protein (PMID 31676321)
- [TNF protein co-treated with 6-formylindolo(3,2-b)carbazole co-treated with benzyloxycarbonylleucyl-leucyl-leucine aldehyde] results in increased ubiquitination of SUV39H1 protein (PMID 31676321)
- [TNF protein co-treated with 6-formylindolo(3,2-b)carbazole] results in decreased expression of SUV39H1 protein (PMID 31676321)
- 6-formylindolo(3,2-b)carbazole results in increased stability of and results in increased expression of TARDBP protein (PMID 28476168)
- 6-formylindolo(3,2-b)carbazole inhibits the reaction [Testosterone results in increased expression of TMPRSS2 mRNA] (PMID 31586605)
- 6-formylindolo(3,2-b)carbazole affects the reaction [Lipopolysaccharides affects the expression of TNF protein] (PMID 24749687)
- 6-formylindolo(3,2-b)carbazole inhibits the reaction [TNF protein results in decreased expression of TSC2 mRNA] (PMID 31676321)

Effects on cell and tissue processes:
- 6-formylindolo(3,2-b)carbazole affects calcium ion homeostasis, in HeLa Cells (PMID 27709270)
- PTPN11 protein affects the reaction [6-formylindolo(3,2-b)carbazole affects calcium ion homeostasis], in HeLa Cells (PMID 27709270)
- [6-formylindolo(3,2-b)carbazole co-treated with Estradiol] results in increased cell migration, in MCF-7 Cells (PMID 30779469)
- 6-formylindolo(3,2-b)carbazole results in increased cell migration, in Fetus, Lung, Fibroblasts, Cell Line (PMID 27697457)
- ESR1 protein affects the reaction [[6-formylindolo(3,2-b)carbazole co-treated with Estradiol] results in increased cell migration], in MCF-7 Cells (PMID 30779469)
- 6-formylindolo(3,2-b)carbazole results in increased cellular response to blue light, in Foreskin, Keratinocytes, Cell Line, Transformed (PMID 25431849)
- [6-formylindolo(3,2-b)carbazole results in increased cellular response to blue light] which results in increased positive regulation of cell death, in Foreskin, Keratinocytes, Cell Line, Transformed (PMID 25431849)
- benzyloxycarbonyl-valyl-alanyl-aspartyl-fluoromethane inhibits the reaction [6-formylindolo(3,2-b)carbazole results in increased cellular response to blue light], in Foreskin, Keratinocytes, Cell Line, Transformed (PMID 25431849)
- benzyloxycarbonyl-valyl-alanyl-aspartyl-fluoromethane inhibits the reaction [[6-formylindolo(3,2-b)carbazole results in increased cellular response to blue light] which results in increased positive regulation of cell death], in Foreskin, Keratinocytes, Cell Line, Transformed (PMID 25431849)
- Sodium Azide inhibits the reaction [6-formylindolo(3,2-b)carbazole results in increased cellular response to blue light], in Foreskin, Keratinocytes, Cell Line, Transformed (PMID 25431849)
- Sodium Azide inhibits the reaction [[6-formylindolo(3,2-b)carbazole results in increased cellular response to blue light] which results in increased positive regulation of cell death], in Foreskin, Keratinocytes, Cell Line, Transformed (PMID 25431849)
- 6-formylindolo(3,2-b)carbazole results in increased cellular response to UV-A, in Skin, Keratinocytes, Cells, Cultured (PMID 25431849)
- 6-formylindolo(3,2-b)carbazole results in increased cellular response to UV-A, in Foreskin, Keratinocytes, Cell Line, Transformed (PMID 25431849)
- 6-formylindolo(3,2-b)carbazole results in increased cellular response to UV-A, in Foreskin, Dermis, Fibroblasts, Cell Line (PMID 25431849)
- [6-formylindolo(3,2-b)carbazole results in increased cellular response to UV-A] which results in decreased positive regulation of mitochondrial membrane potential, in Foreskin, Keratinocytes, Cell Line, Transformed (PMID 25431849)
- [6-formylindolo(3,2-b)carbazole results in increased cellular response to UV-A] which results in increased expression of AKR1C2 mRNA, in Foreskin, Keratinocytes, Cell Line, Transformed (PMID 25431849)
- [6-formylindolo(3,2-b)carbazole results in increased cellular response to UV-A] which results in increased expression of APOE mRNA, in Foreskin, Keratinocytes, Cell Line, Transformed (PMID 25431849)
- [6-formylindolo(3,2-b)carbazole results in increased cellular response to UV-A] which results in increased expression of CASP3 protein modified form, in Epidermis, Keratinocytes, Cells, Cultured (PMID 25431849)
- [6-formylindolo(3,2-b)carbazole results in increased cellular response to UV-A] which results in increased expression of CYP1A1 mRNA, in Foreskin, Keratinocytes, Cell Line, Transformed (PMID 25431849)
- [6-formylindolo(3,2-b)carbazole results in increased cellular response to UV-A] which results in increased expression of DDIT3 mRNA, in Foreskin, Keratinocytes, Cell Line, Transformed (PMID 25431849)
- [6-formylindolo(3,2-b)carbazole results in increased cellular response to UV-A] which results in increased expression of DDIT3 mRNA, in Foreskin, Dermis, Fibroblasts, Cell Line (PMID 25431849)
- [6-formylindolo(3,2-b)carbazole results in increased cellular response to UV-A] which results in increased expression of GPX3 mRNA, in Foreskin, Keratinocytes, Cell Line, Transformed (PMID 25431849)
- [6-formylindolo(3,2-b)carbazole results in increased cellular response to UV-A] which results in increased expression of HMOX1 mRNA, in Foreskin, Keratinocytes, Cell Line, Transformed (PMID 25431849)
- [6-formylindolo(3,2-b)carbazole results in increased cellular response to UV-A] which results in increased expression of HMOX1 mRNA, in Foreskin, Dermis, Fibroblasts, Cell Line (PMID 25431849)
- [6-formylindolo(3,2-b)carbazole results in increased cellular response to UV-A] which results in increased expression of HMOX1 protein, in Foreskin, Keratinocytes, Cell Line, Transformed (PMID 25431849)
- [6-formylindolo(3,2-b)carbazole results in increased cellular response to UV-A] which results in increased expression of HSPA1A mRNA, in Foreskin, Keratinocytes, Cell Line, Transformed (PMID 25431849)
- [6-formylindolo(3,2-b)carbazole results in increased cellular response to UV-A] which results in increased expression of HSPA1A mRNA, in Epidermis, Keratinocytes, Cells, Cultured (PMID 25431849)
- [6-formylindolo(3,2-b)carbazole results in increased cellular response to UV-A] which results in increased expression of HSPA6 mRNA, in Foreskin, Keratinocytes, Cell Line, Transformed (PMID 25431849)
- [6-formylindolo(3,2-b)carbazole results in increased cellular response to UV-A] which results in increased expression of HSPA6 mRNA, in Epidermis, Keratinocytes, Cells, Cultured (PMID 25431849)
- [6-formylindolo(3,2-b)carbazole results in increased cellular response to UV-A] which results in increased expression of HSPA6 mRNA, in Foreskin, Dermis, Fibroblasts, Cell Line (PMID 25431849)
- [6-formylindolo(3,2-b)carbazole results in increased cellular response to UV-A] which results in increased expression of NCF2 mRNA, in Foreskin, Keratinocytes, Cell Line, Transformed (PMID 25431849)
- [6-formylindolo(3,2-b)carbazole results in increased cellular response to UV-A] which results in increased expression of NQO1 protein, in Foreskin, Keratinocytes, Cell Line, Transformed (PMID 25431849)
- [6-formylindolo(3,2-b)carbazole results in increased cellular response to UV-A] which results in increased expression of PTGS1 mRNA, in Foreskin, Keratinocytes, Cell Line, Transformed (PMID 25431849)
- [6-formylindolo(3,2-b)carbazole results in increased cellular response to UV-A] which results in increased expression of PTGS2 mRNA, in Foreskin, Keratinocytes, Cell Line, Transformed (PMID 25431849)
- [6-formylindolo(3,2-b)carbazole results in increased cellular response to UV-A] which results in increased expression of SQSTM1 mRNA, in Foreskin, Keratinocytes, Cell Line, Transformed (PMID 25431849)
- [6-formylindolo(3,2-b)carbazole results in increased cellular response to UV-A] which results in increased expression of TXNRD1 mRNA, in Foreskin, Keratinocytes, Cell Line, Transformed (PMID 25431849)
- [6-formylindolo(3,2-b)carbazole results in increased cellular response to UV-A] which results in increased oxidation of MELT protein, in Foreskin, Keratinocytes, Cell Line, Transformed (PMID 25431849)
- [6-formylindolo(3,2-b)carbazole results in increased cellular response to UV-A] which results in increased phosphorylation of EIF2S1 protein, in Foreskin, Keratinocytes, Cell Line, Transformed (PMID 25431849)
- [6-formylindolo(3,2-b)carbazole results in increased cellular response to UV-A] which results in increased positive regulation of apoptotic process, in Foreskin, Keratinocytes, Cell Line, Transformed (PMID 25431849)
- [6-formylindolo(3,2-b)carbazole results in increased cellular response to UV-A] which results in increased positive regulation of apoptotic process, in Skin, Keratinocytes, Cells, Cultured (PMID 25431849)
- [6-formylindolo(3,2-b)carbazole results in increased cellular response to UV-A] which results in increased positive regulation of apoptotic process, in Foreskin, Dermis, Fibroblasts, Cell Line (PMID 25431849)
- [6-formylindolo(3,2-b)carbazole results in increased cellular response to UV-A] which results in increased positive regulation of p38MAPK cascade, in Foreskin, Keratinocytes, Cell Line, Transformed (PMID 25431849)
- [6-formylindolo(3,2-b)carbazole results in increased cellular response to UV-A] which results in increased positive regulation of superoxide anion generation, in Foreskin, Keratinocytes, Cell Line, Transformed (PMID 25431849)
- [6-formylindolo(3,2-b)carbazole results in increased cellular response to UV-A] which results in increased reduction of Nitroblue Tetrazolium, in Foreskin, Keratinocytes, Cell Line, Transformed (PMID 25431849)
- benzyloxycarbonyl-valyl-alanyl-aspartyl-fluoromethane inhibits the reaction [6-formylindolo(3,2-b)carbazole results in increased cellular response to UV-A], in Foreskin, Keratinocytes, Cell Line, Transformed (PMID 25431849)
- benzyloxycarbonyl-valyl-alanyl-aspartyl-fluoromethane inhibits the reaction [[6-formylindolo(3,2-b)carbazole results in increased cellular response to UV-A] which results in increased positive regulation of apoptotic process], in Foreskin, Keratinocytes, Cell Line, Transformed (PMID 25431849)
- Buthionine Sulfoximine promotes the reaction [6-formylindolo(3,2-b)carbazole results in increased cellular response to UV-A], in Foreskin, Keratinocytes, Cell Line, Transformed (PMID 25431849)
- Buthionine Sulfoximine promotes the reaction [[6-formylindolo(3,2-b)carbazole results in increased cellular response to UV-A] which results in increased positive regulation of apoptotic process], in Foreskin, Keratinocytes, Cell Line, Transformed (PMID 25431849)
- Sodium Azide inhibits the reaction [6-formylindolo(3,2-b)carbazole results in increased cellular response to UV-A], in Foreskin, Keratinocytes, Cell Line, Transformed (PMID 25431849)
- Sodium Azide inhibits the reaction [[6-formylindolo(3,2-b)carbazole results in increased cellular response to UV-A] which results in increased oxidation of MELT protein], in Foreskin, Keratinocytes, Cell Line, Transformed (PMID 25431849)
- Sodium Azide inhibits the reaction [[6-formylindolo(3,2-b)carbazole results in increased cellular response to UV-A] which results in increased positive regulation of apoptotic process], in Foreskin, Keratinocytes, Cell Line, Transformed (PMID 25431849)
- Sodium Azide inhibits the reaction [[6-formylindolo(3,2-b)carbazole results in increased cellular response to UV-A] which results in increased positive regulation of superoxide anion generation], in Foreskin, Keratinocytes, Cell Line, Transformed (PMID 25431849)
- [[[6-formylindolo(3,2-b)carbazole co-treated with Methionine] results in increased DNA methylation on cytosine within a CG sequence] which results in increased methylation of CYP1A1 promoter] which results in decreased expression of CYP1A1 mRNA, in Liver, Cell Line, Tumor (PMID 31626383)
- 6-formylindolo(3,2-b)carbazole results in increased DNA methylation on cytosine within a CG sequence, in Liver, Cell Line, Tumor (PMID 31626383)
- [6-formylindolo(3,2-b)carbazole results in increased DNA methylation on cytosine within a CG sequence] which results in increased methylation of CYP1A1 promoter, in Liver, Cell Line, Tumor (PMID 31626383)
- [[6-formylindolo(3,2-b)carbazole results in increased DNA methylation on cytosine within a CG sequence] which results in increased methylation of CYP1A1 promoter] which results in decreased expression of CYP1A1 mRNA, in Liver, Cell Line, Tumor (PMID 31626383)
- [Methionine co-treated with 6-formylindolo(3,2-b)carbazole] results in increased DNA methylation on cytosine within a CG sequence, in Liver, Cell Line, Tumor (PMID 31626383)
- [[Methionine co-treated with 6-formylindolo(3,2-b)carbazole] results in increased DNA methylation on cytosine within a CG sequence] which results in increased methylation of CYP1A1 promoter, in Liver, Cell Line, Tumor (PMID 31626383)
- 6-formylindolo(3,2-b)carbazole affects glutathione metabolic process, in Hep G2 Cells (PMID 28289825)
- [6-formylindolo(3,2-b)carbazole affects glutathione metabolic process] which results in decreased abundance of Glutathione, in Hep G2 Cells (PMID 28289825)
- 6-formylindolo(3,2-b)carbazole inhibits the reaction [TNF protein results in decreased plasma membrane organization], in Caco-2 Cells (PMID 31676321)
- 3'-methoxy-4'-nitroflavone inhibits the reaction [6-formylindolo(3,2-b)carbazole results in increased positive regulation of cell population proliferation], in Hep G2 Cells (PMID 28289825)
- 6-formylindolo(3,2-b)carbazole affects positive regulation of cell population proliferation, in Hep G2 Cells (PMID 28289825)
- [Calcium Chloride results in increased positive regulation of keratinocyte differentiation] inhibits the reaction [6-formylindolo(3,2-b)carbazole results in increased expression of CYP1A1], in Keratinocytes, Cells, Cultured (PMID 27869817)
- [Calcium Chloride results in increased positive regulation of keratinocyte differentiation] which affects the susceptibility to 6-formylindolo(3,2-b)carbazole, in Keratinocytes, Cells, Cultured (PMID 27869817)
- [[Calcium Chloride results in increased positive regulation of keratinocyte differentiation] which affects the susceptibility to 6-formylindolo(3,2-b)carbazole] which results in decreased expression of IL33, in Keratinocytes, Cells, Cultured (PMID 27869817)
- [[Calcium Chloride results in increased positive regulation of keratinocyte differentiation] which affects the susceptibility to 6-formylindolo(3,2-b)carbazole] which results in increased expression of FLG, in Keratinocytes, Cells, Cultured (PMID 27869817)
- [[Calcium Chloride results in increased positive regulation of keratinocyte differentiation] which affects the susceptibility to 6-formylindolo(3,2-b)carbazole] which results in increased expression of TSLP, in Keratinocytes, Cells, Cultured (PMID 27869817)
- 6-formylindolo(3,2-b)carbazole results in decreased positive regulation of mitochondrial membrane potential, in Hep G2 Cells (PMID 28289825)
- [6-formylindolo(3,2-b)carbazole co-treated with 3'-methoxy-4'-nitroflavone] results in increased positive regulation of reactive oxygen species biosynthetic process, in Hep G2 Cells (PMID 28289825)
- 6-formylindolo(3,2-b)carbazole results in increased positive regulation of release of cytochrome c from mitochondria, in Hep G2 Cells (PMID 28289825)
- 6-formylindolo(3,2-b)carbazole results in increased preantral ovarian follicle growth, in Ovarian Follicle (PMID 29146461)
- [sodium arsenite results in decreased xenobiotic catabolic process] which results in increased abundance of 6-formylindolo(3,2-b)carbazole, in Keratinocytes, Cell Line (PMID 26535918)
